Organism: Pseudomonas stutzeri A1501
Source: RegPrecise 3
Regulator type: RNA regulatory element
Size: 1 genes in 1 operons
Method: comparative genomics reconstruction; positions are relative to the first gene's start codon

Regulated operons:
- thiC. Element: GGCGTTCTTGTCGGG... at -204 (score 82.4). Genes: thiC (PST_3816): Thiamin biosynthesis protein ThiC.

Regulon: TPP regulon
Biological process: Thiamine biosynthesis
Effector: Thiamine pyrophosphate
Regulator family: RF00059
Regulog: TPP - Pseudomonadaceae
